Proline metabolism

Organism: Toxoplasma gondii ME49
Source: Library of Apicomplexan Metabolic Pathways (LAMP)

Proline is a non essential amino acid which is de novo synthesised from glutamate (glutamate metabolism pathway) in Toxoplasma gondii [1]. This pathway shows the enzymes that catalyse the conversion of proline into 4-hydroxy-L-proline and ornithine. The absence of the enzyme arginase (converts arginine into ornithine) in T. gondii has led to the shortening of arginine and proline metabolism pathway in MPMP to proline metabolism pathway here. Although the activities of enzymes catalysing conversion of arginine to carbamoyl phosphate and ornithine were experimentally demonstrated [2], the genes for those enzymes were not identified (refer to methionine metabolism for more details).
List of genes annotated as tRNA-Pro in Toxoplasma gondii genome

Sources and fates of metabolites:
- substrate Proline, from Glutamate metabolism
- product 4-hydroxy-L-proline, used in ?
- substrate 2-oxoglutarate, from Pyruvate metabolism, Tricarboxylic acid (TCA) cycle
- product Succinate, used in Tricarboxylic acid (TCA) cycle

Enzymes:
- Proline hydroxylase; EC Number: 1.14.11.2; Gene id: TGME49_221270
- Proline hydroxylase; EC Number: 1.14.11.2; Gene id: TGME49_290920; Protein localisation: Nucleus; Localisation data source: Previous publication
- Pyrroline-5-carboxylate reductase; EC Number: 1.5.1.2; Gene id: TGME49_236070; Protein localisation: Extracellular?; Localisation data source: Previous publication
- Pyrroline-5-carboxylate reductase; EC Number: 1.5.1.2; Gene id: TGME49_271610; Protein localisation: Apicoplast; Localisation data source: Previous publication
- Proline dehydrogenase; EC Number: 1.5.99.8; Gene id: TGME49_202340
- Ornithine aminotransferase; EC Number: 2.6.1.13; Gene id: TGME49_269110
- Pro-tRNA ligase; EC Number: 6.1.1.15; Gene id: TGME49_219850; Protein localisation: Cytosol; Localisation data source: Apiloc; Previous publication
- other listed genes: TGME49_024500, TGME49_025024, TGME49_032070, TGME49_059938
- other listed genes: TGME49_069790, TGME49_070180, TGME49_085960, TGME49_086265
- other listed genes: TGME49_097990, TGME49_098000, TGME49_099825, TGME49_100631
- other listed genes: TGME49_121320
